LRRC75B (Homo sapiens): relations recorded in Comparative Toxicogenomics Database
This database curates links between chemicals and genes. Its gene-to-gene pairs are inferred by rule, often only because both genes are linked to the same chemical, so the cited papers may not show a direct effect.

LRRC75B has its expression controlled by TGFB1 [PMID 30165855].
LRRC75B is affected by 17beta-estradiol [PMID 30165855]; N(alpha)-methyl-L-tryptophan [PMID 31054353]; N-methyl-4-phenylpyridinium [PMID 24810058]; Resveratrol [PMID 23557933]; acrylamide [PMID 32763439]; all-trans-retinoic acid [PMID 33167477]; aristolochic acid A [PMID 33212167]; benzo[a]pyrene [PMID 27901495, 32234424]; bisphenol A [PMID 29275510]; cadmium atom [PMID 35301059]; calcitriol [PMID 21592394]; cisplatin [PMID 27392435]; cyclosporin A [PMID 20106945]; niclosamide [PMID 36318118]; sodium arsenite [PMID 29301061]; sunitinib [PMID 31533062]; testosterone [PMID 21592394]; thimerosal [PMID 27188386]; valproic acid [PMID 25979313]; vorinostat [PMID 27188386]; zoledronic acid [PMID 24714768].